3 reactions in ModelSEED biochemistry, ordered through shared intermediates.

1. rxn24751 | RXN-8285.c | 2 Verbascose <=> Stachyose + Ajugose | EC 2.4.1.-; dG'0 0.2 +/- 0.1 kcal/mol (eQuilibrator)
2. rxn24752 | RXN-8286.c | 2 Stachyose <=> Melitose + Verbascose | EC 2.4.1.-; dG'0 -0.5 +/- 0.4 kcal/mol (eQuilibrator)
3. rxn24753 | RXN-8287.c | 2 Melitose <=> Sucrose + Stachyose | EC 2.4.1.-

The MetaCyc pathway above is ajugose biosynthesis II (galactinol-independent).
Classes: Oligosaccharide Biosynthesis; Carbohydrate Biosynthesis